RHEA:71555: 5-C(alpha)-glycyl-dTMP in DNA + H(+) = 5-aminoethyl-dUMP in DNA + CO2

Participants:
- 5-C(alpha)-glycyl-dTMP in DNA: GENERIC:18042; reactive part 5-C(alpha)-glycyl-dTMP residue (CHEBI:190924)
- H(+) [hydron]: CHEBI:15378; formula H, charge 1; SMILES [H+]
- 5-aminoethyl-dUMP in DNA: GENERIC:18043; reactive part 5-aminoethyl-dUMP residue (CHEBI:190925)
- CO2 [carbon dioxide]: CHEBI:16526; formula CO2, charge 0; SMILES O=C=O
Reaction SMILES (left to right): *O[C@H]1C[C@H](N2C=C(CC([NH3+])C(=O)[O-])C(=O)NC2=O)O[C@@H]1COP(*)(=O)[O-].[H+]>>*O[C@H]1C[C@H](N2C=C(CC[NH3+])C(=O)NC2=O)O[C@@H]1COP(*)(=O)[O-].O=C=O
Status: approved, chemically balanced.

Enzymes curated in Swiss-Prot (1 proteins, 1 organisms):
- Pseudomonas phage M6: Glycyl-dTMP PLP-dependent decarboxylase (P0DTK8; experimental; PMID:34522950)

Literature: PMID:34522950
